Relations of Homo sapiens DCAF8 in Comparative Toxicogenomics Database, through Pathway Commons
Pathway Commons computed the links between genes from records about chemicals. Many just mean that two genes share a chemical or a treatment in the cited papers.

DCAF8 has its expression controlled by NOG [PMID 27188386].
DCAF8 is affected by 17beta-estradiol [PMID 22574217]; 17beta-hydroxy-5alpha-androstan-3-one [PMID 29581250]; CGP 52608 [PMID 28238834]; N(alpha)-methyl-L-tryptophan [PMID 31054353]; Vincristine [PMID 23649840]; Vitamin E [PMID 19244175]; acrylamide [PMID 32763439]; aflatoxin B1 [PMID 27153756]; butanal [PMID 26079696]; cadmium atom [PMID 33040242]; cyclosporin A [PMID 19770486, 20106945, 27989131]; cylindrospermopsin [PMID 24921660]; dorsomorphin [PMID 27188386]; doxorubicin [PMID 29803840]; formaldehyde [PMID 23649840]; hydralazine [PMID 17183730]; irinotecan [PMID 18927307]; lead(0) [PMID 19921347]; nickel atom [PMID 25583101]; paracetamol [PMID 21420995, 26690555]; pentanal [PMID 26079696]; silicon dioxide [PMID 34973136]; titanium dioxide [PMID 34973136]; valproic acid [PMID 17183730, 23179753, 24935251, 25979313, 26272509, 27188386 and 1 more]; zinc sulfate [PMID 16330358].
DCAF8 is in a complex with RORA.